Functional roles, each with the reactions it catalyses.

Glycerate kinase (EC 2.7.1.31)
  rxn01102: ATP + Glycerate <=> ADP + H+ + 3-Phosphoglycerate
2-hydroxy-3-oxopropionate reductase (EC 1.1.1.60)
  rxn01280: NAD + Glycerate <=> NADH + H+ + Tartronate semialdehyde
  rxn01281: NADP + Glycerate <=> NADPH + H+ + Tartronate semialdehyde
Glyoxylate carboligase (EC 4.1.1.47)
  rxn00010: 2 Glyoxalate + H+ <=> CO2 + Tartronate semialdehyde
Ureidoglycolate dehydrogenase (EC 1.1.1.154)
  rxn02102: NADH + H+ + Oxalurate => NAD + Ureidoglycolate
  rxn02103: NADPH + H+ + Oxalurate => NADP + Ureidoglycolate
Ureidoglycolate hydrolase (EC 3.5.3.19)
  rxn00327: H2O + 2 H+ + Ureidoglycolate => CO2 + 2 NH3 + Glyoxalate
Allantoicase (EC 3.5.3.4)
  rxn01746: H2O + Allantoate <=> Urea + Ureidoglycolate
Allantoate amidohydrolase (EC 3.5.3.9)
  rxn01747: H2O + 2 H+ + Allantoate => CO2 + NH3 + Ureidoglycine
  rxn03842: H2O + Ureidoglycine => NH3 + Ureidoglycolate
Allantoinase (EC 3.5.2.5)
  rxn01748: H2O + Allantoin => H+ + Allantoate
Allantoin permease
  rxn05682: H+ [outside] + Allantoin [outside] <=> H+ [inside] + Allantoin [inside]

These steps belong to the SEED subsystem Allantoin Utilization.
Class: Nitrogen Metabolism